Pathway figure: Implication of miR-21-5p and miR-214-5p in regulation of signal transducer and activator of transcription 3 signaling pathway
Paper: Hypoxic endometrial epithelial cell-derived microRNAs effectively regulate the regenerative properties of mesenchymal stromal cells. Panagiotis Mallis, et al. World J Stem Cells. 2025 Apr 26;17(4). PMC12038455, F1
Possible Homo sapiens genes, matched automatically to the figure's text: MSC, MIR215, MIR214, STAT3

Caption: Implication of miR-21-5p and miR-214-5p in regulation of signal transducer and activator of transcription 3 signaling pathway. A: Normal endometrial epithelial cells produce a high amount of exosomes enriched in miR-12-5p and miR-214-5p, followed by adaptation by mesenchymal stromal cells (MSCs). MiR-21-5p and miR-214-5p then stably connect with the 3’-untranslated region of signal transducer and activator of transcription 3 (STAT3), inducing the mRNA degradation. This event is directly associated with the total absence or low expression of STAT3, blocking MSC migration and differentiation; B: Hypoxic damaged-endometrial epithelial cells are responsible for exosome production with low content of miR-21-5p and miR-214-5p. The absence of the aforementioned miRNAs induces proper mRNA transcription and STAT3 production. Eventually, p-STAT3 is translocated to the MSC nucleus, thus enhancing the migratory and differentiation capacity of the cells. EEC: Endometrial epithelial cell; MSC: Mesenchymal stromal cell; STAT3: Signal transducer and activator of transcription 3
